MNXR206321: reaction in the MetaNetX namespace

Reaction: 2-Azaniumylethyl (2-hydroxy-3-octadec-9-enoyloxypropyl) phosphate (MNXM1373245) [side 1] + H(+) (MNXM1) [side 2] + ADP (MNXM40333) [side 2] + phosphate (MNXM9) [side 2] = 2-Azaniumylethyl (2-hydroxy-3-octadec-9-enoyloxypropyl) phosphate (MNXM1373245) [side 2] + ATP (MNXM3) [side 2] + H2O (WATER) [side 2]
Mass and charge balanced. Transport between compartments.
Compounds:
- 2-Azaniumylethyl (2-hydroxy-3-octadec-9-enoyloxypropyl) phosphate (MNXM1373245; chebi:181143), C23H46NO7P, charge 0, SMILES CCCCCCCCC=CCCCCCCCC(=O)OCC(O)COP(=O)([O-])OCC[NH3+]
- H(+) (MNXM1; mnx:PROTON), H, charge 1, SMILES [H+]
- ADP (MNXM40333; chebi:456216), C10H12N5O10P2, charge -3, SMILES NC1=NC=NC2=C1N=CN2[C@@H]1O[C@H](COP(=O)([O-])OP(=O)([O-])[O-])[C@@H](O)[C@H]1O
- phosphate (MNXM9; chebi:43474), HO4P, charge -2, SMILES [H]OP(=O)([O-])[O-]
- ATP (MNXM3; chebi:30616), C10H12N5O13P3, charge -4, SMILES NC1=NC=NC2=C1N=CN2[C@@H]1O[C@H](COP(=O)([O-])OP(=O)([O-])OP(=O)([O-])[O-])[C@@H](O)[C@H]1O
- H2O (WATER; mnx:WATER), H2O, charge 0, SMILES [H]O[H]

The same reaction in each source database:
- VMH PEOLE_HSABCt: Water [cytosol] + ATP [cytosol] + 1-Oleoylglycerophosphoethanolamine (Delta 9) [cytosol] => h [cytosol] + ADP [cytosol] + hydrogenphosphate [cytosol] + 1-Oleoylglycerophosphoethanolamine (Delta 9) [extracellular]
